MNXR169818: reaction in the MetaNetX namespace

Reaction: reduced [NADPH--hemoprotein reductase] (MNXM1090405) + (5Z,8Z,11Z,14Z,17Z)-eicosapentaenoate (MNXM727959) + O2 (MNXM735438) = oxidized [NADPH--hemoprotein reductase] (MNXM1090406) + 11,12-epoxy-(5Z,8Z,14Z,17Z)-eicosatetraenoate (MNXM33078) + H2O (WATER)
Not balanced or not checked.
Compounds:
- reduced [NADPH--hemoprotein reductase] (MNXM1090405; rheaG:11964)
- (5Z,8Z,11Z,14Z,17Z)-eicosapentaenoate (MNXM727959; chebi:58562), C20H29O2, charge -1, SMILES CC/C=C\C/C=C\C/C=C\C/C=C\C/C=C\CCCC(=O)[O-]
- O2 (MNXM735438; chebi:15379), O2, charge 0, SMILES O=O
- oxidized [NADPH--hemoprotein reductase] (MNXM1090406; rheaG:11965)
- 11,12-epoxy-(5Z,8Z,14Z,17Z)-eicosatetraenoate (MNXM33078; chebi:136441), C20H29O3, charge -1, SMILES CC/C=C\C/C=C\CC1OC1C/C=C\C/C=C\CCCC(=O)[O-]
- H2O (WATER; mnx:WATER), H2O, charge 0, SMILES [H]O[H]

The same reaction in each source database:
- Rhea 52172: (5Z,8Z,11Z,14Z,17Z)-eicosapentaenoate + reduced [NADPH--hemoprotein reductase] + O2 = 11,12-epoxy-(5Z,8Z,14Z,17Z)-eicosatetraenoate + oxidized [NADPH--hemoprotein reductase] + H2O + H(+)
